# 2-dehydro-3,6-dideoxy-6-sulfo-D-gluconate (2S)-3-sulfolactaldehyde-lyase (pyruvate-forming)
KEGG reaction R11213

Equation:
2-Dehydro-3,6-dideoxy-6-sulfo-D-gluconate <=> (2S)-3-Sulfolactaldehyde + Pyruvate

Compounds:
* Pyruvate (C00022, C3H4O3)
* 2-Dehydro-3,6-dideoxy-6-sulfo-D-gluconate (C21180, C6H10O8S)
* (2S)-3-Sulfolactaldehyde (C21181, C3H6O5S)

Substrate-product pairs:
* Pyruvate / 2-Dehydro-3,6-dideoxy-6-sulfo-D-gluconate (RC00307)
* 2-Dehydro-3,6-dideoxy-6-sulfo-D-gluconate / (2S)-3-Sulfolactaldehyde (RC00435)

Pathways:
* Sulfoquinovose metabolism (map00566)
* Metabolic pathways (map01100)

Modules:
* Sulfoquinovose degradation, sulfoglycolytic Entner-Doudoroff pathway, sulfoquinovose => (S)-3-sulfolactate (M01050)

Enzymes:
* 2-dehydro-3,6-dideoxy-6-sulfogluconate aldolase (EC 4.1.2.58)

Orthologs:
* 2-dehydro-3,6-dideoxy-6-sulfogluconate aldolase (K28634)
